A biochemical reaction

[Equation]
4-Chlorobenzoyl-CoA + Hydrochloric acid + NADP+ <=> 2,4-Dichlorobenzoyl-CoA + NADPH + H+

[Compounds]
NADPH (C00005, C21H30N7O17P3)
NADP+ (C00006, C21H29N7O17P3)
H+ (C00080, H)
Hydrochloric acid (C01327, HCl)
4-Chlorobenzoyl-CoA (C06387, C28H39ClN7O17P3S)
2,4-Dichlorobenzoyl-CoA (C06671, C28H38Cl2N7O17P3S)

[Substrate-product pairs]
NADPH / NADP+ (RC00001)
4-Chlorobenzoyl-CoA / 2,4-Dichlorobenzoyl-CoA (RC00949)

[Pathways]
Fluorobenzoate degradation (map00364)
Metabolic pathways (map01100)
Microbial metabolism in diverse environments (map01120)

Name of this reaction: 4-chlorobenzoyl-CoA:NADP+ oxidoreductase (halogenating)
KEGG reaction R05276

[Enzymes]
2,4-dichlorobenzoyl-CoA reductase (EC 1.21.1.2)

[Cross-references]
RHEA: 23079
